Nomo1 mouse PMID:31833031
GO-CAM causal activity model. Organism: Mus musculus.

Activities:
1. activity of Nomo1 [PMID 31833031]
   occurs in: embryonic fibroblast [PMID 31833031]

Gene products: Nomo1